Ortholog: AP-5 complex subunit beta-1
KEGG ortholog K19022
Symbol: AP5B1

Pathways:
  Lysosome (map04142)

Functional classification:
  KEGG Orthology (KO) > Brite Hierarchies > Protein families: genetic information processing > DNA repair and recombination proteins
  DNA repair and recombination proteins > Eukaryotic type > DSBR (double strand breaks repair) > HR (homologous recombination) > AP-5 complex

Genes in model organisms:
  Homo sapiens (human): AP5B1
  Mus musculus (house mouse): Ap5b1
  Arabidopsis thaliana (thale cress): AT3G19870
  Rattus norvegicus (rat): Ap5b1
  Danio rerio (zebrafish): ap5b1
  Oryza sativa japonica (Japanese rice): 4331238

References:
  Slabicki M et al. A genome-scale DNA repair RNAi screen identifies SPG48 as a novel gene associated with hereditary spastic paraplegia. PLoS Biol 8:e1000408 (2010) doi:10.1371/journal.pbio.1000408
  Hirst J et al. The fifth adaptor protein complex. PLoS Biol 9:e1001170 (2011) doi:10.1371/journal.pbio.1001170
